A KEGG ortholog group

Reactions catalysed:
- ATP + Pyruvate + HCO3- <=> ADP + Orthophosphate + Oxaloacetate (R00344)

Pathways:
- Citrate cycle (TCA cycle) (map00020)
- Pyruvate metabolism (map00620)
- Carbon fixation pathways in prokaryotes (map00720)
- Metabolic pathways (map01100)
- Microbial metabolism in diverse environments (map01120)
- Carbon metabolism (map01200)
- Biosynthesis of amino acids (map01230)

Modules:
- Reductive citrate cycle (Arnon-Buchanan cycle) (M00173)
- Incomplete reductive citrate cycle, acetyl-CoA => oxoglutarate (M00620)

Functional classification:
- Enzymes > 6. Ligases > 6.4  Forming carbon-carbon bonds > 6.4.1  Ligases that form carbon-carbon bonds (only sub-subclass identified to date) > 6.4.1.1  pyruvate carboxylase

This ortholog is pyruvate carboxylase subunit A.
KEGG ortholog K01959
Symbol: pycA
EC: 6.4.1.1

Genes in model organisms:
- Pseudomonas aeruginosa PAO1: PA5436

Cross-references:
- COG: COG0439
- GO: 0004736

References:
- Lai H et al. Identification of pyruvate carboxylase genes in Pseudomonas aeruginosa PAO1 and development of a P. aeruginosa-based overexpression system for alpha4- and alpha4beta4-type pyruvate carboxylases. Appl Environ Microbiol 72:7785-92 (2006) doi:10.1128/AEM.01564-06
- Mukhopadhyay B et al. A stable archaeal pyruvate carboxylase from the hyperthermophile Methanococcus jannaschii. Arch Microbiol 174:406-14 (2000) doi:10.1007/s002030000225
